Guanosine
Organism: Homo sapiens

Receptors in cell-cell communication lists:
SLC29A1 (Equilibrative nucleoside transporter 1): listed by MEBOCOST; metabolite transporter
SLC29A2 (Equilibrative nucleoside transporter 2): listed by MEBOCOST; metabolite transporter